Regulon: Lysine regulon
Organism: Haemophilus ducreyi 35000HP
Source: RegPrecise 3
Regulator type: RNA regulatory element
Size: 2 genes in 2 operons
Method: comparative genomics reconstruction; positions are relative to the first gene's start codon
Biological process: Lysine biosynthesis
Effector: Lysine
Regulator family: RF00168
Regulog: Lysine - Pasteurellales

Regulated operons:
Operon lysC
  Element: TCATTGCGGGAGAGG... at -296 (score 51.6)
  lysC (HD1375): Aspartokinase (EC 2.7.2.4)
Operon lysW
  Element: CAAATTGTAGAGGTG... at -102 (score 135.1)
  lysW (HD1227): Predicted lysine transporter, NhaC family
